Reaction: phenyl-N-(sulfonatooxy)methanimidothioate sulfate-lyase (benzylthiocyanate-forming)
KEGG reaction R13132

Equation:
Phenyl-N-(sulfonatooxy)methanimidothioate <=> Benzyl thiocyanate + Sulfate

Compounds:
* Sulfate (C00059, H2SO4)
* Benzyl thiocyanate (C02660, C8H7NS)
* Phenyl-N-(sulfonatooxy)methanimidothioate (C22640, C8H9NO4S2)

Enzymes:
* phenyl-N-(sulfonatooxy)methanimidothioate sulfolyase (EC 4.8.1.7)

Orthologs:
* phenyl-N-(sulfonatooxy)methanimidothioate sulfolyase (TFP, K26382)
